Integrin alpha3-beta1 complex
Organism: Homo sapiens
Complex Portal accession: CPX-1797
Also called: alpha-3/beta-1 integrin complex; alpha3-beta1 integrin complex
Assembly: Heterodimer

Cell adhesion, bi-directional signaling receptor which functions as a link between the extra-cellular matrix and the cytoskeleton. Receptor for fibronectin, laminin, collagen, epiligrin, thrombospondin and CSPG4 which its binds via the sequence R-G-D in the ligand.

Properties: Heterodimer of an alpha and a beta subunit. The alpha subunit is composed of an heavy and a light chain linked by a disulfide bond. The ligand-binding site forms in a region at the intersection of the integrin alpha-chain beta-propeller and the betaI domain, with the alpha chain being central in determining ligand specificity.

Gene Ontology: alpha3-beta1 integrin complex (GO:0034667); transmembrane signaling receptor activity (GO:0004888); integrin-mediated signaling pathway (GO:0007229); cell-matrix adhesion (GO:0007160)

Components:
1. ITGB1 (Integrin beta-1, UniProt P05556), 1 copy
2. ITGA3 (Integrin alpha-3, UniProt P26006), 1 copy

Reactome: R-HSA-204444
hu.MAP: huMAP3_06815.1
Evidence: biological system reconstruction evidence based on inference from background scientific knowledge used in manual assertion (ECO:0005547)
References: PMID 19693543, PMID 12297042